RHEA:26309: 1,4-dihydroxy-2-naphthoyl-CoA hydrolase

Enzyme classification: EC 3.1.2.28, 1,4-dihydroxy-2-naphthoyl-CoA hydrolase
Equation: 1,4-dihydroxy-2-naphthoyl-CoA + H2O = 1,4-dihydroxy-2-naphthoate + CoA + H(+)
Participants:
- 1,4-dihydroxy-2-naphthoyl-CoA [1,4-dihydroxy-2-naphthoyl-CoA(4−)]: CHEBI:58897; formula C32H38N7O19P3S, charge -4; SMILES CC(C)(COP(=O)([O-])OP(=O)([O-])OC[C@H]1O[C@@H](n2cnc3c(N)ncnc32)[C@H](O)[C@@H]1OP(=O)([O-])[O-])[C@@H](O)C(=O)NCCC(=O)NCCSC(=O)c1cc(O)c2ccccc2c1O
- H2O [water]: CHEBI:15377; formula H2O, charge 0; SMILES O
- 1,4-dihydroxy-2-naphthoate: CHEBI:11173; formula C11H7O4, charge -1; SMILES O=C([O-])c1cc(O)c2ccccc2c1O
- CoA [coenzyme A(4−)]: CHEBI:57287; formula C21H32N7O16P3S, charge -4; SMILES CC(C)(COP(=O)([O-])OP(=O)([O-])OC[C@H]1O[C@@H](n2cnc3c(N)ncnc32)[C@H](O)[C@@H]1OP(=O)([O-])[O-])[C@@H](O)C(=O)NCCC(=O)NCCS
- H(+) [hydron]: CHEBI:15378; formula H, charge 1; SMILES [H+]
Reaction SMILES (left to right): CC(C)(COP(=O)([O-])OP(=O)([O-])OC[C@H]1O[C@@H](N2C=NC3=C2N=CN=C3N)[C@H](O)[C@@H]1OP(=O)([O-])[O-])[C@@H](O)C(=O)NCCC(=O)NCCSC(=O)C1=CC(O)=C2C=CC=CC2=C1O.[H]O[H]>>O=C([O-])C1=C(O)C2=C(C=CC=C2)C(O)=C1.CC(C)(COP(=O)([O-])OP(=O)([O-])OC[C@H]1O[C@@H](N2C=NC3=C2N=CN=C3N)[C@H](O)[C@@H]1OP(=O)([O-])[O-])[C@@H](O)C(=O)NCCC(=O)NCCS.[H+]
Status: approved, chemically balanced.
Gene Ontology function: GO:0061522 1,4-dihydroxy-2-naphthoyl-CoA thioesterase activity
Cross-references: EcoCyc RXN-9311; MetaCyc RXN-9311; KEGG R07262
Specific form of: an acyl-CoA + H2O = a carboxylate + CoA + H(+) (RHEA:70423)

Enzymes curated in Swiss-Prot (34 proteins, 34 organisms):
- Escherichia coli (strain K12): menI, 1,4-dihydroxy-2-naphthoyl-CoA hydrolase (P77781; experimental; PMID:23564174, PMID:24992697)
- Listeria monocytogenes serotype 1/2a (strain 10403S): menI, 1,4-dihydroxy-2-naphthoyl-CoA hydrolase (A0A0H3GEM5; physiological direction left-to-right; experimental; PMID:33619030)
- Synechocystis sp. (strain ATCC 27184 / PCC 6803 / Kazusa): slr0204, 1,4-dihydroxy-2-naphthoyl-CoA hydrolase (Q55777; experimental; PMID:19321747)
- Acaryochloris marina (strain MBIC 11017): AM1_3146, 1,4-dihydroxy-2-naphthoyl-CoA hydrolase (B0CEN8; by sequence model)
- Crocosphaera subtropica (strain ATCC 51142 / BH68) (Cyanothece sp. (strain ATCC 51142)): cce_1832, 1,4-dihydroxy-2-naphthoyl-CoA hydrolase (B1WZN0; by sequence model)
- Gloeothece citriformis (strain PCC 7424) (Cyanothece sp. (strain PCC 7424)): PCC7424_0457, 1,4-dihydroxy-2-naphthoyl-CoA hydrolase (B7KDA3; by sequence model)
- Microcystis aeruginosa (strain NIES-843 / IAM M-2473): MAE_08510, 1,4-dihydroxy-2-naphthoyl-CoA hydrolase (B0JQL4; by sequence model)
- Nostoc punctiforme (strain ATCC 29133 / PCC 73102): Npun_F6457, 1,4-dihydroxy-2-naphthoyl-CoA hydrolase (B2IZ83; by sequence model)
- Nostoc sp. (strain PCC 7120 / SAG 25.82 / UTEX 2576): alr2465, 1,4-dihydroxy-2-naphthoyl-CoA hydrolase (Q8YU89; by sequence model)
- Parasynechococcus marenigrum (strain WH8102): SYNW2301, 1,4-dihydroxy-2-naphthoyl-CoA hydrolase (Q7U3X6; by sequence model)
- Picosynechococcus sp. (strain ATCC 27264 / PCC 7002 / PR-6) (Agmenellum quadruplicatum): SYNPCC7002_A1284, 1,4-dihydroxy-2-naphthoyl-CoA hydrolase (B1XL26; by sequence model)
- Prochlorococcus marinus (strain AS9601): A9601_01911, 1,4-dihydroxy-2-naphthoyl-CoA hydrolase (A2BNW8; by sequence model)
- Prochlorococcus marinus (strain MIT 9211): P9211_01911, 1,4-dihydroxy-2-naphthoyl-CoA hydrolase (A9BD34; by sequence model)
- Prochlorococcus marinus (strain MIT 9215): P9215_01911, 1,4-dihydroxy-2-naphthoyl-CoA hydrolase (A8G2H9; by sequence model)
- Prochlorococcus marinus (strain MIT 9301): P9301_01931, 1,4-dihydroxy-2-naphthoyl-CoA hydrolase (A3PAP1; by sequence model)
- Prochlorococcus marinus (strain MIT 9303): P9303_27301, 1,4-dihydroxy-2-naphthoyl-CoA hydrolase (A2CDA0; by sequence model)
- Prochlorococcus marinus (strain MIT 9312): PMT9312_0175, 1,4-dihydroxy-2-naphthoyl-CoA hydrolase (Q31D08; by sequence model)
- Prochlorococcus marinus (strain MIT 9313): PMT_2055, 1,4-dihydroxy-2-naphthoyl-CoA hydrolase (Q7V4A7; by sequence model)
- Prochlorococcus marinus (strain MIT 9515): P9515_02021, 1,4-dihydroxy-2-naphthoyl-CoA hydrolase (A2BUF0; by sequence model)
- Prochlorococcus marinus (strain NATL1A): NATL1_02481, 1,4-dihydroxy-2-naphthoyl-CoA hydrolase (A2C002; by sequence model)
- Prochlorococcus marinus (strain NATL2A): PMN2A_1541, 1,4-dihydroxy-2-naphthoyl-CoA hydrolase (Q46HJ9; by sequence model)
- Prochlorococcus marinus (strain SARG / CCMP1375 / SS120): Pro_0198, 1,4-dihydroxy-2-naphthoyl-CoA hydrolase (Q7VE16; by sequence model)
- Prochlorococcus marinus subsp. pastoris (strain CCMP1986 / NIES-2087 / MED4): PMM0173, 1,4-dihydroxy-2-naphthoyl-CoA hydrolase (Q7V3A9; by sequence model)
- Rippkaea orientalis (strain PCC 8801 / RF-1) (Cyanothece sp. (strain PCC 8801)): PCC8801_1849, 1,4-dihydroxy-2-naphthoyl-CoA hydrolase (B7JXS8; by sequence model)
- Synechococcus elongatus (strain ATCC 33912 / PCC 7942 / FACHB-805) (Anacystis nidulans R2): Synpcc7942_1744, 1,4-dihydroxy-2-naphthoyl-CoA hydrolase (Q31ME5; by sequence model)
- Synechococcus sp. (strain ATCC 27144 / PCC 6301 / SAUG 1402/1) (Anacystis nidulans): syc2347_c, 1,4-dihydroxy-2-naphthoyl-CoA hydrolase (Q5MZI3; by sequence model)
- Synechococcus sp. (strain CC9311): sync_2650, 1,4-dihydroxy-2-naphthoyl-CoA hydrolase (Q0I6T4; by sequence model)
- Synechococcus sp. (strain CC9605): Syncc9605_2435, 1,4-dihydroxy-2-naphthoyl-CoA hydrolase (Q3AGW5; by sequence model)
- Synechococcus sp. (strain CC9902): Syncc9902_2116, 1,4-dihydroxy-2-naphthoyl-CoA hydrolase (Q3AVZ5; by sequence model)
- Synechococcus sp. (strain RCC307): SynRCC307_2256, 1,4-dihydroxy-2-naphthoyl-CoA hydrolase (A5GWA0; by sequence model)
- Synechococcus sp. (strain WH7803): SynWH7803_2315, 1,4-dihydroxy-2-naphthoyl-CoA hydrolase (A5GP76; by sequence model)
- Thermosynechococcus vestitus (strain NIES-2133 / IAM M-273 / BP-1): tll0488, 1,4-dihydroxy-2-naphthoyl-CoA hydrolase (Q8DLK3; by sequence model)
- Trichodesmium erythraeum (strain IMS101): Tery_4064, 1,4-dihydroxy-2-naphthoyl-CoA hydrolase (Q10XE8; by sequence model)
- Trichormus variabilis (strain ATCC 29413 / PCC 7937) (Anabaena variabilis): Ava_0397, 1,4-dihydroxy-2-naphthoyl-CoA hydrolase (Q3MG63; by sequence model)

Literature: PMID:22372525, PMID:19321747
